Organism: Azospirillum brasilense

Member: Glutamate synthase [NADPH] large chain, gene gltB, UniProt Q05755, EC 1.4.1.13
  2 L-glutamate + NADP(+) = L-glutamine + 2-oxoglutarate + NADPH + H(+) [RHEA:15501]
  Cofactors: [3Fe-4S] cluster, FAD, FMN
Member: Glutamate synthase [NADPH] small chain, gene gltD, UniProt Q05756, EC 1.4.1.13
  2 L-glutamate + NADP(+) = L-glutamine + 2-oxoglutarate + NADPH + H(+) [RHEA:15501]
  Cofactors: [4Fe-4S] cluster

Pathway: nitrogen metabolism (energy metabolism) in Azospirillum brasilense.
